4-Carboxy-2-hydroxy-cis,cis-muconate (cpd02653) in ModelSEED biochemistry

formula C7H3O7, charge -3, mass 199.0; SMILES O=C([O-])/C=C(\C=C(\O)C(=O)[O-])C(=O)[O-]; InChIKey QWLUKZXOQAQUFQ-DXLKSGPOSA-K

Synonyms: (1E,3E)-4-hydroxybuta-1,3-diene-1,2,4-tricarboxylate; (1E,3E)-4-Hydroxybuta-1,3-diene-1,2,4-tricarboxylate; 2-Hydroxy-4-carboxyhexa-2,4-dienedioate; 4-Carboxy-2-hydroxyhexa-2,4-cis,cis-dienedioate; 4-carboxy-2-hydroxy-cis,cis-muconate trianion; 4-carboxy-2-hydroxyhexa-2,4-cis,cis-dienedioate

KEGG C04324; MetaCyc CPD-12849; ChEBI 57471, 58142

Formed in:
- 4-Carboxy-4-hydroxy-2-oxoadipate <=> H2O + 4-Carboxy-2-hydroxy-cis,cis-muconate (rxn03050, EC 4.2.1.-, 4.2.1.83)
- H2O + NADP + 4-Carboxy-2-hydroxymuconate semialdehyde => NADPH + 2 H+ + 4-Carboxy-2-hydroxy-cis,cis-muconate (rxn03078, EC 1.1.1.312, 1.2.1.45)
- 4-Oxalomesaconate <=> 4-Carboxy-2-hydroxy-cis,cis-muconate (rxn16552, EC 5.3.2.8, 5.3.3.16)
- O2 + Gallate => 2 H+ + 4-Carboxy-2-hydroxy-cis,cis-muconate (rxn39406)
- 4-Carboxy-2-oxo-3-hexenedioate <=> 4-Carboxy-2-hydroxy-cis,cis-muconate (rxn39466)
- CPD-185 <=> 4-Carboxy-2-hydroxy-cis,cis-muconate (rxn48486)
- H2O + 2-Pyrone-4,6-dicarboxylate => H+ + 4-Carboxy-2-hydroxy-cis,cis-muconate (rxn48635)